H4C9 (Homo sapiens): relations recorded in Comparative Toxicogenomics Database
Gene-to-gene relations here were derived automatically, often by joining two papers through a shared chemical. They need not mean that one gene acts on the other.

H4C9 has its expression controlled by INS [PMID 28628672]; NAT10 [PMID 35877022].
H4C9 has its state changed by AHCY [PMID 17698632, 18487201]; ALDH1A1 [PMID 17079450, 27793605]; ALDH1A2 [PMID 10862743, 12547725, 16166285, 16368932, 16818722, 16982809 and 4 more]; ALDH1A3 [PMID 16207763, 16836633, 17079450, 17473173, 17526768, 18831967 and 1 more]; AQP7 [PMID 11972053, 32406909]; AQP9 [PMID 11972053, 19341753, 32406909]; AS3MT [PMID 28537708, 32406909]; CES1 [PMID 15657354, 18499340]; CTSL [PMID 23968587, 32406909]; CYP26A1 [PMID 17079450, 18059332]; CYP26B1 [PMID 17079450, 29379198]; DDC [PMID 11445284, 17698632]; FLOT1 [PMID 22669515, 25895662]; FLOT2 [PMID 22669515, 25895662]; GH1 [PMID 17311540, 17324600, 17698632]; GSTO1 [PMID 16930657, 32406909]; HCAR2 [PMID 16386710, 17079450]; HCAR3 [PMID 16386710, 17079450]; HMOX1 [PMID 17079450, 21660147]; IL1B [PMID 15382119]; MTHFR [PMID 7647779, 17698632, 19646848]; OGA; PNP [PMID 12928150, 19248796, 32406909]; PPARG [PMID 17079450]; PTGDS [PMID 16386710, 17079450].
H4C9 has its state changed by PTGS1 [PMID 16386710, 17079450]; RDH10 [PMID 16982809, 17079450]; SDR16C5 [PMID 17079450, 27793605]; SELENBP1 [PMID 15964820, 29255262]; SLC28A1 [PMID 17698632, 19139132]; SLCO1B1 [PMID 16479312, 32406909]; TNF.
H4C9 is affected by (-)-epigallocatechin 3-gallate [PMID 31195006]; 1-chloro-2,4-dinitrobenzene [PMID 29267982]; 17beta-estradiol [PMID 16489025]; 2,3,7,8-tetrachlorodibenzodioxine [PMID 16489025, 19056653]; 3-isobutyl-1-methyl-7H-xanthine [PMID 28628672]; 5-aza-2'-deoxycytidine [PMID 15657354]; 5-azacytidine [PMID 17698632]; 9-cis-retinoic acid [PMID 15964820]; Delta(9)-tetrahydrocannabinol [PMID 18454173]; Licochalcone B [PMID 33647349]; N-Nitrosopyrrolidine [PMID 32234424]; N-benzyloxycarbonyl-L-leucyl-L-leucyl-L-leucinal [PMID 15857753]; Salmeterol xinafoate [PMID 15531761]; acetylsalicylic acid [PMID 16893520]; acrolein [PMID 32699268]; all-trans-retinoic acid [PMID 7501971, 16613989, 16845368, 17079450, 17185360, 17428788 and 5 more]; alpha-pinene [PMID 32699268]; aristolochic acid A [PMID 33212167]; arsenite(3-) [PMID 32406909]; benzo[a]pyrene [PMID 20127859, 22316170]; berberine [PMID 27311644]; bilirubin IXalpha [PMID 20196124]; bisphenol A [PMID 28628672]; budesonide [PMID 18951874]; butyric acid [PMID 15103026].
H4C9 is affected by caffeine [PMID 31195006]; cannabidiol [PMID 27918106]; chloromethylisothiazolinone [PMID 29267982]; chromium(6+) [PMID 27793765]; cinnamaldehyde [PMID 29267982]; cisplatin [PMID 27392435]; copper(II) sulfate [PMID 19549813]; cyclosporin A [PMID 22147139]; dexamethasone [PMID 12070353, 15382119, 28628672]; dimethyl sulfoxide [PMID 15964820]; dioxygen [PMID 26516004]; entinostat [PMID 15059916]; enzyme inhibitor [PMID 23301498]; fluticasone [PMID 15531761]; homocysteine [PMID 17698632]; hydrogen peroxide [PMID 18951874]; indometacin [PMID 28628672]; iron dichloride [PMID 35984750]; lipopolysaccharide [PMID 15382119]; methoxyacetic acid [PMID 15103026, 18199887]; methylarsonous acid [PMID 19732783]; mocetinostat [PMID 19215824]; nickel dichloride [PMID 16522665]; ozone [PMID 32699268]; panobinostat [PMID 19215824].
H4C9 is affected by paracetamol [PMID 26690555, 29067470]; progesterone [PMID 15857753]; propanal [PMID 26079696]; quizartinib [PMID 34665271]; ribonucleotide; silicon dioxide [PMID 25895662]; sodium arsenite [PMID 19732783]; theophylline [PMID 18951874]; trichostatin A [PMID 12070353, 16009488, 16740727, 17330857, 17698632, 19503093]; valproic acid [PMID 15103026, 19924110, 29154799]; volatile organic compound [PMID 32699268].
H4C9 is in a complex with CCNA1; CSF2; G3BP1; MGMT; PLAUR; PTEN; PTGS2; RARB; RBP1; SLC1A2; TGM2.